Pyridoxine 5'-phosphate biosynthesis in Methylorubrum extorquens (strain PA1) (Methylobacterium extorquens)

Class: Cofactor biosynthesis

Sub-pathway: pyridoxine 5'-phosphate from D-erythrose 4-phosphate
Step 4 of 5: 4-hydroxythreonine-4-phosphate dehydrogenase, gene pdxA (Mext_3638), UniProt A9VXC3, EC 1.1.1.262
  4-(phosphooxy)-L-threonine + NAD(+) = 3-amino-2-oxopropyl phosphate + CO2 + NADH [RHEA:32275]
  Cofactors: Zn(2+), Mg(2+), Co(2+)
  Location: Cytoplasm
  Function: Catalyzes the NAD(P)-dependent oxidation of 4-(phosphooxy)-L-threonine (HTP) into 2-amino-3-oxo-4-(phosphooxy)butyric acid which spontaneously decarboxylates to form 3-amino-2-oxopropyl phosphate (AHAP).
  Evidence for the pathway: by sequence model
